MMP2 (Homo sapiens): relations recorded in Comparative Toxicogenomics Database (part 2 of 2)
Pathway Commons computed the links between genes from records about chemicals. Many just mean that two genes share a chemical or a treatment in the cited papers.

MMP2 has its state changed by TRAP1 [PMID 11929863, 16927372, 17561096]; TRPA1 [PMID 17314320, 17684094, 19507004, 22314268]; TRPC1 [PMID 22314268, 24953315]; TRPC6 [PMID 11535132, 14551041, 21562303, 22314268]; TRPM2 [PMID 22036725, 22314268]; TRPM7 [PMID 19515901, 22314268, 31468104, 32080757]; TRPV1 [PMID 11606325, 16597917, 17332266, 17508023, 19602228, 22314268 and 3 more]; TRPV2 [PMID 22314268]; TRPV4 [PMID 18355916, 22314268]; TRPV5 [PMID 22314268, 23747339, 23968883, 31468104]; TRPV6 [PMID 17292493, 19996302, 21146870, 22314268, 23968883, 30170189 and 1 more]; TXN [PMID 11929863, 17561096, 17654042, 20812253]; TXNRD1 [PMID 11929863, 17561096, 21195159, 23360449, 29416738]; TYR [PMID 11929863, 15147517, 17561096, 20685355]; UBE2E2 [PMID 26179980, 27281273, 29559844]; UCP2 [PMID 11929863, 12858170, 17561096]; UGT2B15 [PMID 28382686, 33113465]; UROD [PMID 11929863, 17561096, 21270338]; USP39 [PMID 11929863, 17561096, 34822033]; VDAC1 [PMID 11929863, 17561096, 32546528]; VDAC2 [PMID 11929863, 17561096, 32546528]; VEGFA [PMID 11929863, 12855698, 14551041, 15531749, 17561096, 22314268 and 2 more]; VIP; VPS26A [PMID 26179980, 27281273, 29559844]; XBP1 [PMID 11929863, 17561096, 21138464].
MMP2 has its state changed by XDH [PMID 11929863, 17561096, 19158351]; XPC [PMID 26179980, 26655675, 29559844]; YWHAZ [PMID 26179980, 35945655].
MMP2 is affected by (+)-Tetrandrine [PMID 30549224]; (-)-epigallocatechin 3-gallate [PMID 31252129]; (20S)-ginsenoside Rg3 [PMID 24793912]; (R)-noradrenaline [PMID 14577597, 15326086, 16864425, 24929186]; (S)-naringenin [PMID 30153467, 30431227]; 1,1,1-Trichloro-2-(o-chlorophenyl)-2-(p-chlorophenyl)ethane [PMID 26225806]; 1-hydroxy-1-norresistomycin [PMID 29596799]; 17beta-estradiol [PMID 18829229, 19956873, 20823114, 22219637, 26407941, 28844962 and 4 more]; 17beta-hydroxy-17-methylestra-4,9,11-trien-3-one [PMID 16888681]; 2,2',4,4',5,5'-hexachlorobiphenyl [PMID 33571556]; 2,2',4,4'-Tetrabromodiphenyl ether [PMID 31675489, 32142752]; 2,3,7,8-tetrachlorodibenzodioxine [PMID 14728982, 15982688, 17003102, 19147701, 20067830, 22574217 and 4 more]; 2,3-dihydroxybenzoic acid [PMID 10086886]; 2,4,6-tribromophenol [PMID 31675489]; 2,4-dibromophenyl 2,4,6-tribromophenyl ether [PMID 31675489]; 2-(2-amino-3-methoxyphenyl)chromen-4-one [PMID 19765281, 24997338, 25312822, 28722351, 30499162, 31790661 and 1 more]; 2-(3-hydroxyoctyl)-5-oxo-1-pyrrolidineheptanoic acid [PMID 25094029]; 2-deoxy-D-glucose [PMID 34481905]; 3,3',4,4',5-pentachlorobiphenyl [PMID 27663891, 29947894, 35618242]; 3,3',5,5'-tetrabromobisphenol A [PMID 31675489]; 3,3'-diindolylmethane [PMID 28844962]; 3-Nitrobenzanthrone [PMID 34036453]; 3-hydroxypicolinic acid [PMID 21189019]; 3-methyladenine [PMID 36336208]; 4,4'-sulfonyldiphenol [PMID 28903498, 30292839].
MMP2 is affected by 4-Nerolidylcatechol [PMID 32334110]; 4-hydroxy-17beta-estradiol [PMID 31364906]; 4-hydroxynon-2-enal [PMID 14672615, 18805481]; 4-hydroxyphenyl retinamide [PMID 15958647, 17024972]; 5-aza-2'-deoxycytidine [PMID 16507463, 21167264]; 5-chloro-7-iodoquinolin-8-ol [PMID 16648635]; 7-ketocholesterol [PMID 24895526]; 9,10-phenanthroquinone [PMID 24813866]; AICA ribonucleotide [PMID 20590612]; AM-251 [PMID 27936102, 29883990]; ATP [PMID 36847822]; Aflatoxin B2 alpha [PMID 30157460]; Altertoxin II [PMID 35405071]; Arsenic [PMID 21195159, 25868784, 26637202, 26721309]; Arsenic Trioxide [PMID 15553829, 15962302, 16624393, 17512576, 18294404, 19236750 and 12 more]; Bisphenol B [PMID 34186270]; Butylbenzyl phthalate [PMID 31212022]; CGP 52608 [PMID 28238834]; CGS-21680 [PMID 16783407]; CHIR 99021 [PMID 34687144]; Ca ++ [PMID 22314268]; Chitosamine [PMID 17498959, 19375915]; Copper [PMID 16648635]; DDE [PMID 33571556]; Delta(9)-tetrahydrocannabinol [PMID 18159069, 37567336].
MMP2 is affected by Destruxin B [PMID 22465936]; Diallyl sulfide [PMID 21695758]; Dictamnine [PMID 34861243]; EC 3.1.1.4 (phospholipase A2) inhibitor [PMID 19765281]; EC 3.4.15.1 (peptidyl-dipeptidase A) inhibitor [PMID 21697605]; Gamabufogenin [PMID 33010222]; Genipin [PMID 29630948]; Geraniin [PMID 31184425]; Ginkgoic acid [PMID 33508304]; Glucosamine [PMID 17498959, 19375915]; Glucose [PMID 26179980]; ICI 118551 [PMID 20424515]; Indeno[1,2,3-cd]pyrene [PMID 21635667]; JTE-013 [PMID 26518876]; L-ascorbic acid [PMID 29992683]; L-ascorbic acid 2-phosphate [PMID 17306970]; L-cysteine [PMID 21195159]; LY294002 [PMID 19393235, 19956873, 22326785, 23566884, 23877152, 24997338 and 2 more]; Lactic Acid [PMID 36336208]; Manganese [PMID 17043766]; Mercury [PMID 21794897]; Methanandamide [PMID 18159069]; N(alpha)-methyl-L-tryptophan [PMID 31054353]; N-acetyl-1,4-benzoquinone imine [PMID 28286204]; N-acetyl-L-cysteine [PMID 15962302, 21540248, 21635667, 30917517].
MMP2 is affected by Neferine [PMID 31207222]; Nicotine [PMID 14569062, 17151781, 18986645, 23825647]; Nonylphenol [PMID 26407941]; PP2 [PMID 16872482, 19147701, 23462309, 32956863]; PhIP [PMID 22307971]; Radon [PMID 32949624]; Resveratrol [PMID 10733549, 16084059, 16317118, 17049120, 17935668, 18674879 and 17 more]; S-Adenosyl-L-methionine [PMID 37682722]; S3I-201 [PMID 25476160]; SB 203580 [PMID 20599481, 21635667, 23707804, 24841706, 24929186, 25605016 and 3 more]; SB-202190 [PMID 19765281, 27807932]; Salinomycin [PMID 26896736, 28395993, 30273566]; Salvianolic acid A [PMID 29385302]; Selenium [PMID 17390030, 19244175]; Shikonin [PMID 37268198]; Tanshinone I [PMID 32886829]; Tomentosin [PMID 30917517]; U0126 [PMID 19393235, 20599481, 21167264, 22307971, 22326785, 23566884 and 6 more]; Ursonic acid [PMID 31790661]; Vitamin E [PMID 19244175]; Y-27632 [PMID 30682444]; [6]-Shogaol [PMID 36341865]; acetaldehyde [PMID 7934638]; acetylsalicylic acid [PMID 18971601, 19462226]; acrolein [PMID 15531749].
MMP2 is affected by aflatoxin B1 [PMID 23630614, 30157460, 32234424, 33354967, 34396909]; ageladine A [PMID 21413800]; alendronic acid [PMID 15049011]; all-trans-retinoic acid [PMID 16249480, 20488242, 21274875, 21924320, 24374174, 33167477]; allyl isothiocyanate [PMID 37318315]; alpha-mangostin [PMID 28722351]; alpha-naphthoflavone [PMID 31364906]; alternariol [PMID 35405071]; aluminium oxide [PMID 14661256]; amitrole [PMID 24964743]; anagliptin [PMID 31586451]; andrographolide [PMID 35917943]; anethole [PMID 21212515]; angiotensin receptor antagonist [PMID 21697605]; anthra[1,9-cd]pyrazol-6(2H)-one [PMID 20599481, 24841706, 25605016, 27060453, 28722351, 34076342]; antimycin A [PMID 11929863]; apigenin [PMID 26408079]; arachidonic acid [PMID 16185265]; arecoline [PMID 16311067]; arsenite(3-) [PMID 23974009]; artenimol [PMID 20152819]; atrazine [PMID 34435054]; azoxystrobin [PMID 33512557]; baicalein [PMID 21803068, 36988316]; beclomethasone [PMID 10455257].
MMP2 is affected by benomyl [PMID 25530041, 27784618]; benzene [PMID 19446245, 31154059]; benzo[a]pyrene [PMID 26359795, 27901495, 30157460, 30659931, 31154059, 35405071]; benzo[a]pyrene diol epoxide I [PMID 28529061]; berberine [PMID 18294404, 33325633]; betulinic acid [PMID 28578903]; bicalutamide [PMID 16888681]; biochanin A [PMID 16598420]; bis(2-chloroethyl) sulfide [PMID 26082309, 33491125]; bis(2-ethylhexyl) phthalate [PMID 19956873, 20920545, 31163220]; bisdemethoxycurcumin [PMID 18495463, 35735092]; bisphenol A [PMID 19956873, 24997338, 25312822, 25862758, 26407941, 27038254 and 18 more]; bisphenol F [PMID 34186270]; brazilein [PMID 23707804]; brucine [PMID 23933019]; bucladesine [PMID 20823114]; bufalin [PMID 21922632, 23949904]; butein [PMID 35130734]; cadmium atom [PMID 22884995, 29741670, 31154059, 31468104, 33559965, 34416349 and 3 more]; cadmium dichloride [PMID 23811327, 25502771, 27510461, 28527916, 28830677, 30572105]; calciol [PMID 17024972]; calcitriol [PMID 16002434, 26485663]; calcium dichloride [PMID 10086886]; cannabidiol [PMID 37567336]; cantharidin [PMID 31945315].
MMP2 is affected by capsaicin [PMID 21462327]; carbendazim [PMID 25530041]; carvedilol [PMID 17964422]; carvone [PMID 37059214]; casticin [PMID 27862857]; celecoxib [PMID 18438340, 21540248]; chloroquine [PMID 24273604, 34278709, 36299321]; chlorpyrifos [PMID 32956863]; choline [PMID 17616785]; chromium atom [PMID 16581223]; chrysin [PMID 26408079, 30578657]; cinnamaldehyde [PMID 28258635]; cisplatin [PMID 20705681, 21618587, 27392435, 30396169, 31303961, 34687144]; cobalt dichloride [PMID 19320972, 22534113]; columbamine [PMID 23124089]; cordycepin [PMID 35732609, 36299321]; coumarin [PMID 32578917]; crocidolite asbestos [PMID 23634900, 29279043]; curcumin [PMID 17996675, 18226269, 18495463, 19189304, 22771723, 25447407 and 1 more]; cycloheximide [PMID 26621329]; deguelin [PMID 25322282, 26884827, 33512557]; demethoxycurcumin [PMID 18495463]; desferrioxamine B [PMID 10086886, 20338187]; dexamethasone [PMID 10455257, 21247626, 24722316, 32294208, 32619553, 35405071]; diallyl disulfide [PMID 20600798, 21695758].
MMP2 is affected by diallyl trisulfide [PMID 21695758, 23430952, 24084732, 25927362, 27566995, 28574600 and 2 more]; dibutyl phthalate [PMID 34902519]; dieckol [PMID 33164846]; dihydromyricetin [PMID 30259634, 35112788]; diisononyl phthalate [PMID 31154059]; dimethylarsinous acid [PMID 16507463]; dioxygen [PMID 16980344, 22340517, 22436003, 22534113, 24292262, 24518827 and 9 more]; disulfiram [PMID 18047805]; dorsomorphin [PMID 27188386]; doxorubicin [PMID 15033991, 19357873, 19801496, 29803840, 32886829, 33507000]; doxycycline [PMID 17267227, 17498959, 19375915]; ellagic acid [PMID 21573219, 35179410]; embelin [PMID 24694877]; emetine [PMID 26332055]; endosulfan [PMID 34856488]; entinostat [PMID 20421217]; erlotinib hydrochloride [PMID 29274334]; eugenol [PMID 30518369]; fenbendazole [PMID 35569513]; fenofibrate [PMID 25545733]; ferrichrome [PMID 10086886]; fexofenadine [PMID 15663564]; fisetin [PMID 31606474]; flavonol [PMID 27600294]; fluvastatin [PMID 24964743].
MMP2 is affected by folic acid [PMID 21349824, 37682722]; fucoidan [PMID 16364234]; fulvestrant [PMID 19956873, 26407941, 28390675, 28844962, 31601247, 32956863]; gallic acid [PMID 22387266, 23153558]; garcinol [PMID 27481098]; genistein [PMID 15754008, 16598420, 26407941]; gingerol [PMID 17683926, 32926756]; glutathione [PMID 15147517]; heparin [PMID 10958381]; hexachlorobenzene [PMID 23462309, 33571556]; hexadecanoic acid [PMID 26187275]; hinokiflavone [PMID 29635122, 30575109]; hydrogen peroxide [PMID 15531749, 30231594, 31586451]; hydroquinone [PMID 16936130, 18055817]; hydroxamic acid [PMID 27163855]; hydroxychloroquine [PMID 34278709]; indometacin [PMID 11719597]; irigenin [PMID 34600870]; irinotecan [PMID 36191607]; iron trichloride [PMID 10086886]; isoliquiritigenin [PMID 25094029]; isoprenaline [PMID 24929186, 35608392]; isoquercitrin [PMID 18715546]; isotretinoin [PMID 16185265, 20436886]; isovitexin 8-C-beta-glucoside [PMID 30099686, 30609689].
MMP2 is affected by juglone [PMID 29992683]; kaempferol [PMID 26408079, 30499162]; letrozole [PMID 24068038]; lipopolysaccharide [PMID 14662518, 17038636, 20421217, 23585870, 26497626, 27098997 and 7 more]; lithocholic acid [PMID 21224350]; loliolide [PMID 30231594, 36707041]; losartan [PMID 36682589]; lovastatin [PMID 19360310]; marimastat [PMID 22340517]; matrix metalloproteinase inhibitor [PMID 19765281]; medroxyprogesterone acetate [PMID 20823114]; melatonin [PMID 33507000]; melittin [PMID 22926441]; menadione [PMID 31238027]; metformin [PMID 20590612, 22246099]; methyl caffeate [PMID 25481497]; methylarsonous acid [PMID 16507463, 25145660]; methylisothiazolinone [PMID 29110394]; methylmercury chloride [PMID 28001369]; methylparaben [PMID 28382686]; metoprolol [PMID 20424515]; mifepristone [PMID 24722316, 32619553]; minocycline [PMID 11835378, 14508231, 16846501, 24292262]; miquelianin [PMID 24929186]; mono(2-ethyl-5-hydroxyhexyl) phthalate [PMID 36113809].
MMP2 is affected by mono(2-ethyl-5-oxohexyl) phthalate [PMID 36113809]; mono(2-ethylhexyl) phthalate [PMID 22321834, 28390675, 33631300]; mono(5-carboxy-2-ethylpentyl) phthalate [PMID 36113809]; morusin [PMID 25476160]; naringin [PMID 26721195]; nickel atom [PMID 16581223, 21401309, 24840272]; nickel dichloride [PMID 21473897]; nickel sulfate [PMID 15020194, 18409814]; niclosamide [PMID 29251334, 30143678]; nitric oxide [PMID 18796497]; nitroglycerin [PMID 12084592]; ochratoxin A [PMID 31154016, 32617660]; oleanolic acid [PMID 25686905, 36191607]; oleic acid [PMID 26187275]; oridonin [PMID 31594861]; osthole [PMID 22503731]; ouabain [PMID 28795476]; ozone [PMID 16716893, 20980218, 22196529, 23033980, 34911549]; p-cresol [PMID 30910523]; paclitaxel [PMID 20705681]; paraquat [PMID 21040696, 21468558, 21921364, 22804981, 25873302, 26129822 and 6 more]; pentanal [PMID 26079696]; perfluorooctane-1-sulfonic acid [PMID 18692542, 32219433, 32790152, 33571556]; perfluorooctanoic acid [PMID 24960061, 29753068, 32219433, 32790152, 33571556, 36251517 and 1 more]; phenylarsine oxide [PMID 10569804].
MMP2 is affected by phenylmercury acetate [PMID 26272509, 27188386]; phenytoin [PMID 15948689]; phorbol 13-acetate 12-myristate [PMID 10455257, 10569804, 15962302, 17498959, 18155510, 19375915 and 5 more]; phosphatidic acid [PMID 21867678]; picoxystrobin [PMID 33512557]; picropodophyllotoxin [PMID 33571556]; piperine [PMID 15531295]; pipoxolan [PMID 25899827]; plumbagin [PMID 36336213]; polyphenol [PMID 31995279]; potassium chromate [PMID 22714537]; prinomastat [PMID 17267227]; probucol [PMID 17964422]; progesterone [PMID 18070364, 18829229, 22219637, 23012394]; propanal [PMID 26079696]; propofol [PMID 35953652]; propranolol [PMID 20424515, 21042766, 24929186, 30130526]; prostaglandin E2 [PMID 25094029]; prostaglandin F2alpha [PMID 11719597]; protoporphyrin [PMID 23624237]; pyrrolidine dithiocarbamate [PMID 23566884]; quercetin [PMID 21867678, 22394507, 22871832, 23645742, 24001813, 26408079 and 2 more]; reactive oxygen species [PMID 11929863, 17561096]; rhodotorulic acid [PMID 10086886]; rotenone [PMID 11929863, 28374803, 33512557].
MMP2 is affected by rottlerin [PMID 16872482, 20599481]; rutin [PMID 26408079]; sanguinarine [PMID 19063874]; scoparone [PMID 37449671]; selumetinib [PMID 31790661]; silibinin [PMID 21969006, 25868784]; silver molecular entity [PMID 29703973]; simvastatin [PMID 15210533, 17038636, 17158816, 17169357, 19360310, 23831763 and 1 more]; sirolimus [PMID 34278709, 36640941]; sodium arsenite [PMID 12377979, 16014739, 16507463, 18812580, 19933942, 21134390 and 10 more]; sodium chloride [PMID 23634900]; solasodine [PMID 28283413]; sphingosine 1-phosphate [PMID 26518876]; streptozocin; sulforaphane [PMID 26833863]; sunitinib [PMID 31533062]; tamoxifen [PMID 19393235, 26908177, 30153467, 32530119]; tanespimycin [PMID 21401309]; taurocholic acid [PMID 26518876]; tebuconazole [PMID 26852204]; temozolomide [PMID 31758290]; terbinafine [PMID 17172416]; tetracaine [PMID 37806380]; tetracycline [PMID 17267227]; tetraphene [PMID 21635667].
MMP2 is affected by thalidomide [PMID 14558594, 15863203]; thymoquinone [PMID 27060453, 32112862]; titanium atom [PMID 14661256]; tolfenamic acid [PMID 31381904]; tomatidine [PMID 23566884, 31545954]; trichostatin A [PMID 15901671, 24935251, 26272509, 26509796, 27188386]; triciribine [PMID 23877152]; triclosan [PMID 28844962, 30510588]; troglitazone [PMID 18155510]; tyrphostin AG 1478 [PMID 23462309, 25312822]; ubiquinone-0 [PMID 36847822]; urethane [PMID 28818685]; ursolic acid [PMID 21539908, 36191607]; valproic acid [PMID 15901671, 23179753, 26272509, 27188386, 29154799]; varespladib methyl [PMID 19765281]; vorinostat [PMID 19509267, 20421217, 26238599, 27163855]; withaferin A [PMID 25236891]; wogonin [PMID 21295103]; wortmannin [PMID 23707804]; zafirlukast [PMID 31816286]; zearalenone [PMID 28965971]; zerumbone [PMID 28987329]; zinc dichloride [PMID 21573219]; zoledronic acid [PMID 16475674].
MMP2 is in a complex with CREB1; RORA.